Casini2022 - Methanothermobacter marburgensis Marburg (BioModels MODEL2211290003): Carotenoid Biosynthesis
Organism: Methanothermobacter marburgensis str. Marburg
2 reactions and 1 gene.

- 2 geranylgeranyl diphosphate → Diphosphate + Prephytoene diphosphate + Intracellular proton, H+_c in the cytosol. Geranylgeranyl-diphosphate geranylgeranyl-diphosphate geranylgeranyltransferase (EC 2.5.1.32), encoded by ISG34_01880.
- Prephytoene diphosphate → Diphosphate + 15-cis-Phytoene, Phytoene + Intracellular proton, H+_c in the cytosol. Prephytoene diphosphate geranylgeranyl-diphosphategeranylgeranyltransferase (EC 2.5.1.32), encoded by ISG34_01880.